YNCO0016W (SGD:S000006634)
Organism: Saccharomyces cerevisiae S288C
Type: Gene Ontology causal activity model

Annotated activities:
- YNCO0016W acts in translational elongation [PMID 9023104]
- YNCO0016W has triplet codon-amino acid adaptor activity [PMID 9023104]
Other statements:
- YNCO0016W (located in cytosol) [PMID 9023104]